CYP19A1: pathway-derived functional interactions
Reactome functional interaction network. Organism: Homo sapiens.

- CYP19A1 is acted on by [expression control] CEBPB, CEBPD, CREB1, ESR1, JUN, NFKB1, PPARG, SP1, STAT1, STAT3, USF1, USF2.